Organism: Homo sapiens
Source: CollecTRI
Content: signed transcription factor to target gene interactions collected from curated and text-mined resources

Activated targets (1):
- VEGFA (vascular endothelial growth factor A): TRRUST; PMID 12542982

Repressed targets (1):
- CDKN1B (cyclin dependent kinase inhibitor 1B): TRRUST; PMID 16951171

Transcription factor: COPS5 (COP9 signalosome subunit 5)
